Nitric oxide reduction in Escherichia coli O81 (strain ED1a)

Class: Nitrogen metabolism

Member: Anaerobic nitric oxide reductase transcription regulator NorR, gene norR (ECED1_3158), UniProt B7MZ04
  Function: Required for the expression of anaerobic nitric oxide (NO) reductase, acts as a transcriptional activator for at least the norVW operon. Activation also requires sigma-54.
  Evidence for the pathway: by sequence model
Member: Nitric oxide reductase FlRd-NAD(+) reductase, gene norW (ECED1_3160), UniProt B7MYL1, EC 1.18.1.-
  2 reduced [nitric oxide reductase rubredoxin domain] + NAD(+) + H(+) = 2 oxidized [nitric oxide reductase rubredoxin domain] + NADH [RHEA:42960]
  Cofactors: FAD
  Location: Cytoplasm
  Function: One of at least two accessory proteins for anaerobic nitric oxide (NO) reductase. Reduces the rubredoxin moiety of NO reductase.
  Evidence for the pathway: by sequence model
